Kinetic measurements of one enzymatic reaction
Rattus norvegicus: 3alpha-hydroxysteroid dehydrogenase (A-specific) (EC 1.1.1.213), Akr1c9 (P23457). Source: Identification of 7 alpha,12 alpha-dihydroxy-5 beta-cholestan-3-one 3 alpha-hydroxysteroid dehydrogenase (PMID 3459552).
  - reverse direction; tissue liver; rate law Michaelis-Menten; recombinant; pH 7.4, 30 °C; concentration(7alpha,12alpha-Dihydroxy-5beta-cholestan-3-one) 0 to 0.0001 M, Km(7alpha,12alpha-Dihydroxy-5beta-cholestan-3-one) 4.5e-06 M, kcat/Km(7alpha,12alpha-Dihydroxy-5beta-cholestan-3-one) 1.667e+04 M^-1 s^-1, kcat 0.075 s^-1, concentration(NADPH) 0.0001 M

Reaction: NADP+ + 3alpha,7alpha,12alpha-Trihydroxy-5beta-cholestane <-> H+ + NADPH + 7alpha,12alpha-Dihydroxy-5beta-cholestan-3-one (SABIO-RK)
Pathways: Metabolic pathways; Primary bile acid biosynthesis
KEGG Reaction: R04825
MetaNetX Reaction: MNXR146803